Caption: A, Complete schematic of VEGFR2 signaling to the ERK MAPK cascade. The MAPK cascade is controlled though the activation of Ras. Ras activation occurs through Shc-independent and Shc-dependent pathways. B, All reactions involving R2 complexes have a counterpart in the endosomal compartment. All receptors or receptor complexes are internalized, recycled and degraded at different rates for ligated and unligated receptors. These parameters are estimated based on optimization of model outputs against experimental data, and determine the localization of VEGFR2. VEGF may dissociate from all VEGFR2 complexes, resulting in a disintegration of the complex. ‘iR2’ and ‘dR2’ refers to internalized and degraded receptors respectively. ‘X’ refers to any molecular species bound to VEGFR2.
Paper: Computational Model of VEGFR2 pathway to ERK activation and modulation through receptor trafficking. Wan Hua Tan, et al. Cell Signal. ;25(12):10.1016/j.cellsig.2013.08.015. PMC3865527, F1
Pathway figure: Computational Model of VEGFR2 pathway to ERK activation and modulation through receptor trafficking
